Proposed human hepatic metabolic pathway of STS-135 with metabolite identification; ambiguous assignments of functional groups are shown as Markush structures
High-resolution mass spectrometric metabolite profiling of a novel synthetic designer drug, N-(adamantan-1-yl)-1-(5-fluoropentyl)-1H-indole-3-carboxamide (STS-135) using cryopreserved human hepatocytes and assessment of metabolic stability with human liver microsomes. Adarsh S. Gandhi, et al. Drug Test Anal. ;7(3):187-198. PMC4232487, F2
